# YTHDC1 (YTH N6-methyladenosine RNA binding protein C1)

Organism: Homo sapiens
Source: CollecTRI2
Regulator class: candidate transcription cofactor
Content: signed links from curated resources and from text mining of abstracts (ExTRI2); counts in brackets are statements of an increase or a decrease

Activated targets (25):
- SIRT1 (sirtuin 1): ExTRI2 (4 up, 0 down); PMID 36935054, 34975410
- HSP90B2P (heat shock protein 90 beta family member 2, pseudogene): ExTRI2; PMID 36516773
- NCAPH (non-SMC condensin I complex subunit H): ExTRI2; PMID 36642844
- MIR30D (microRNA 30d): ExTRI2; PMID 34021267
- PDPK1 (3-phosphoinositide dependent protein kinase 1): ExTRI2; PMID 35198364
- RBM4 (RNA binding motif protein 4): ExTRI2; PMID 35361747
- ATR (ATR checkpoint kinase): ExTRI2; PMID 38177310
- HOXB13 (homeobox B13): ExTRI2; PMID 36609444
- LINC00294 (long independently transcribed non-coding RNA 294): ExTRI2; PMID 38125436
- MYC (MYC proto-oncogene, bHLH transcription factor): ExTRI2; PMID 37701563
- EGF (epidermal growth factor): ExTRI2; PMID 35502895
- CDH5 (cadherin 5): ExTRI2 (2 up, 0 down); PMID 37766459
- SLC7A5 (solute carrier family 7 member 5): ExTRI2; PMID 34122629
- SOD2 (superoxide dismutase 2): ExTRI2; PMID 36819785
- CTNNB1 (catenin beta 1): ExTRI2; PMID 37954496
- SREBF1 (sterol regulatory element binding transcription factor 1): ExTRI2 (2 up, 0 down); PMID 37784969
- SMAD3 (SMAD family member 3): ExTRI2 (2 up, 0 down); PMID 35966596
- RGN (regucalcin): ExTRI2; PMID 38168909
- RNF41 (ring finger protein 41): ExTRI2; PMID 36446779
- PTEN (phosphatase and tensin homolog): ExTRI2 (2 up, 0 down); PMID 37070134
- SERPINA3 (serpin family A member 3): ExTRI2; PMID 36877222
- FAM111A (FAM111 trypsin like peptidase A): ExTRI2; PMID 37400994
- HOXB-AS3 (HOXB cluster antisense RNA 3): ExTRI2; PMID 36906205
- IL33 (interleukin 33): ExTRI2; PMID 37917328
- GPX4 (glutathione peroxidase 4): ExTRI2; PMID 36935054

Repressed targets (9):
- ACSL4 (acyl-CoA synthetase long chain family member 4): ExTRI2; PMID 36935054
- ANXA1 (annexin A1): ExTRI2; PMID 35974388
- ATL1 (atlastin GTPase 1): ExTRI2 (0 up, 2 down); PMID 37903990
- C9orf72 (C9orf72-SMCR8 complex subunit): ExTRI2; PMID 37365312
- GANAB (glucosidase II alpha subunit): ExTRI2; PMID 37781028
- GPM6A (glycoprotein M6A): ExTRI2; PMID 36878322
- SPINK5 (serine peptidase inhibitor Kazal type 5): ExTRI2; PMID 37053288
- SQSTM1 (sequestosome 1): ExTRI2; PMID 34657574
- VPS25 (vacuolar protein sorting 25 homolog): ExTRI2; PMID 34863175

Targets with no sign in the literature, given a positive sign by the database's default rules (26):
- BRCA1 (BRCA1 DNA repair associated): ExTRI2; PMID 31450747
- BRCA2 (BRCA2 DNA repair associated): ExTRI2; PMID 23765422
- CD44 (CD44 molecule (IN blood group)): ExTRI2; PMID 23765422, 15175272
- EMD (emerin): ExTRI2; PMID 12755701
- HK2 (hexokinase 2): ExTRI2; PMID 38125436
- IL4R (interleukin 4 receptor): ExTRI2; PMID 15175272
- IRAK1 (interleukin 1 receptor associated kinase 1): ExTRI2; PMID 37903473
- LINC00641 (long independently transcribed non-coding RNA 641): ExTRI2; PMID 37311754
- MAT2A (methionine adenosyltransferase 2A): ExTRI2; PMID 29262316
- MCM4 (minichromosome maintenance complex component 4): ExTRI2; PMID 34255814
- MDM2 (MDM2 proto-oncogene): ExTRI2; PMID 31450747
- MEF2C (myocyte enhancer factor 2C): ExTRI2; PMID 37762418
- NME1 (NME/NM23 nucleoside diphosphate kinase 1): ExTRI2; PMID 36922750
- PGR (progesterone receptor): ExTRI2; PMID 23765422
- PI4K2A (phosphatidylinositol 4-kinase type 2 alpha): ExTRI2; PMID 36722312
- PI4KB (phosphatidylinositol 4-kinase beta): ExTRI2; PMID 36722312
- PIK3R1 (phosphoinositide-3-kinase regulatory subunit 1): ExTRI2; PMID 37781028
- RHOH (ras homolog family member H): ExTRI2; PMID 36922750
- SETDB1 (SET domain bifurcated histone lysine methyltransferase 1): ExTRI2; PMID 33658714
- SLC2A1 (solute carrier family 2 member 1): ExTRI2; PMID 38125436
- SRSF3 (serine and arginine rich splicing factor 3): ExTRI2; PMID 15175272
- TLR4 (toll like receptor 4): ExTRI2; PMID 37856510
- TRAF6 (TNF receptor associated factor 6): ExTRI2; PMID 37903473
- TTN (titin): ExTRI2; PMID 34716659
- VEGFA (vascular endothelial growth factor A): ExTRI2; PMID 26289848, 37428639, 31450747
- XIST (X inactive specific transcript): ExTRI2; PMID 27602518
